# Muparfostat sodium (USAN)
KEGG drug D10650

Properties:
  Formula: C12H14O35PS7. (C6H7O14S3. 3Na)n. 9Na

Efficacy:
  Antineoplastic

Comment:
  Chemical structure group: DG01843

Cross-references:
  CAS: 1020105-88-7
  PubChem: 254741611
